Ortholog: transmembrane protein 59
KEGG ortholog K27309
Symbol: TMEM59

[Functional classification]
* KEGG Orthology (KO) > Brite Hierarchies > Protein families: genetic information processing > Membrane trafficking
* Membrane trafficking > Autophagy > Other autophagy associated proteins > Others

[Genes in model organisms]
* Homo sapiens (human): TMEM59L, TMEM59
* Mus musculus (house mouse): Tmem59, Tmem59l
* Rattus norvegicus (rat): Tmem59, Tmem59l
* Danio rerio (zebrafish): tmem59l, tmem59

[Cross-references]
* TC: 8.A.84.1

[References]
* Ullrich S et al. The novel membrane protein TMEM59 modulates complex glycosylation, cell surface expression, and secretion of the amyloid precursor protein. J Biol Chem 285:20664-74 (2010) PMID:20427278
* Boada-Romero E et al. TMEM59 defines a novel ATG16L1-binding motif that promotes local activation of LC3. EMBO J 32:566-82 (2013) PMID:23376921
